Organism: Homo sapiens
Assembly: Heterotetramer

Components:
1. IGHG3 (Immunoglobulin heavy constant gamma 3, UniProt P01860), 2 copies
2. IGLC6 (Immunoglobulin lambda constant 6, UniProt P0CF74), 2 copies

Reactome: R-HSA-182629
Evidence: biological system reconstruction evidence based on inference from background scientific knowledge used in manual assertion (ECO:0005547)
References: PMID 20176268

Complex: IgG3 - Ig lambda 6 immunoglobulin complex, constant regions
Complex Portal accession: CPX-6947
Also called: IgG antibody complex

Membrane-bound or secreted glycoprotein produced by B lymphocytes. In the recognition phase of humoral immunity, the membrane-bound immunoglobulins serve as receptors which, upon binding of a specific antigen, trigger the clonal expansion and differentiation of B lymphocytes into immunoglobulin-secreting plasma cells. Secreted immunoglobulins (also known as antibodies) mediate the effector phase of humoral immunity, which results in the elimination of bound antigens. IgG occurs predominantly in secreted form and is responsible for longlasting humoral immunity.

Properties: Immunoglobulins consist of two heavy (H) and two light (L) chain subunits. All subunits both contain extracellular constant and variable domains; the variable domains are omitted from this entry as they are unique to each B cell. The antigen binding site is formed by three regions of sequence variability (the complementarity determining regions, or CDRs) of one heavy chain pairing with the three CDRs of its associated light chain. The variable domains are assembled by a process called V-(D)-J rearrangement and can then be subjected to somatic hypermutations which, after exposure to antigen and selection, allow affinity maturation for a particular antigen. Thus, each immunoglobulin has two antigen binding sites with remarkable affinity for a specific antigen.

Gene Ontology: plasma membrane (GO:0005886); adaptive immune response (GO:0002250); antigen binding (GO:0003823); immunoglobulin receptor binding (GO:0034987); IgG immunoglobulin complex (GO:0071735); B cell receptor signaling pathway (GO:0050853); extracellular space (GO:0005615)